A compound

[Properties]
  Formula: C17H32O3
  Exact mass: 284.2351
  Mol weight: 284.43

This compound is 12-(2,3-Dihydroxycyclopentyl)-2-dodecanone.
KEGG compound C14996

[Cross-references]
  PubChem: 17395993
  ChEBI: 79519
  NIKKAJI: J2.791.494B
